PAK4: innate immunity interactions
Curated in InnateDB. Organism: Homo sapiens.

APP interacts with PAK4 (physical association). protein array, PMID 21832049
Phosphorylation of PAK4 by SRPK1 (phosphorylation reaction; SRPK1 as enzyme, PAK4 as enzyme target). protein kinase assay, PMID 23602568